Macroautophagy
Atlas of Inflammation Resolution. Organism: Homo sapiens.

Steps:
- ATG13 => ATG13 {phosphorylated} (catalysed by ULK1 {phosphorylated}; PMID 19690328)
- ATG101 => ATG101 {phosphorylated} (catalysed by ULK1 {phosphorylated}; PMID 19597335)
- RB1CC1 => RB1CC1 {phosphorylated} (catalysed by ULK1 {phosphorylated}; PMID 19690328)
- ULK1 => ULK1 {phosphorylated} (catalysed by AMPK complex, ULK1 {phosphorylated}; PMID 31776981, 31554253)
- RPTOR => RPTOR {phosphorylated} (catalysed by ULK1 {phosphorylated}; PMID 21258367)
- RPTOR {phosphorylated} inhibits mTORC1 complex (PMID 7822316)
- mTORC1 complex activates positive regulation of cell growth (PMID 22025673)
- mTORC1 complex activates positive regulation of glycolytic process (PMID 30320109)
- mTORC1 complex activates negative regulation of autophagy (PMID 20865012)
- PRKAA1 => PRKAA1 {phosphorylated} (catalysed by cellular response to glucose starvation, response to amino acid starvation; PMID 8955377, 29973599, 29507183)
- Autophagy initiation complex activates PI3K complex class III (PMID 29371398)
- Autophagy initiation complex activates phagophore assembly site (PMID 24070467)
- phosphatidylinositol => PI3P (catalysed by PI3K complex class III; PMID 26865532)
- PI3K complex class III activates phagophore assembly site (PMID 26865532)
- phagophore assembly site => phagophore [earlyphagosome] (transport; PMID 29233870)
- phagophore [earlyphagosome] activates autophagosome assembly [earlyphagosome] (PMID 22240478)
- autophagosome assembly [earlyphagosome] activates autophagosome maturation [autophagosome]
- autophagosome maturation [autophagosome] activates autophagosome-lysosome fusion (PMID 28933638)
- Rapamycin inhibits mTORC1 complex (PMID 7822316)
- PI3P-ZFYVE1 complex activates phagophore assembly site (PMID 27391591)
- PI3P-WIPI2 complex activates phagophore assembly site (PMID 27391591)
- ATG9 [atg9containingvesicle] activates phagophore assembly site (PMID 22826119, 18829864)
- MAP1LC3A => MAP1LC3B (catalysed by ATG4A; PMID 24396643)
- MAP1LC3B:phosphatidylethanolamine [cytosol] activates LC3 conjugation system [earlyphagosome] (catalysed by ATG3, ATG7, ATG12-ATG5-ATG16 complex; PMID 22078875, 18690009, 22736434)
- LC3 conjugation system [earlyphagosome] => LC3 complex [autophagosome] (transport; PMID 22078875, 18690009, 22736434)
- LC3 complex [autophagosome] => MAP1LC3B [autophagosome] (PMID 28302910)
- MAP1LC3B [autophagosome] => MAP1LC3B [maturedautophagosome] (PMID 28302910)
- MAP1LC3B [maturedautophagosome] => HOPS complex (PMID 28302910)
- HOPS complex activates autophagosome-lysosome fusion (PMID 28933638)
- ATG7 activates ATG5-12 (PMID 24396643)
- ATG10 activates ATG5-12 (PMID 24396643)
- STX17 => STX17 [maturedautophagosome] (transport; stimulated by response to starvation; PMID 23217709)
- unwanted proteins => unwanted proteins {ubiquitinated} (catalysed by UBE1; PMID 14744430, 19352404, 19773779)
- unwanted proteins {ubiquitinated} => SQSTM1 [autophagosome] (PMID 19450525, 19502794, 25013806)
- unwanted proteins {ubiquitinated} => NBR1 [autophagosome] (PMID 19450525, 19502794, 25013806)
- EPG5 => RAP7 complex [lysosome] (PMID 27588602)
- EPG5 => STX17-SNAP29-VAMP8 complex (PMID 27301672, 28302910)
- EPG5 => MAP1LC3B [maturedautophagosome] (PMID 27301672, 27588602)
- RAP7 complex [lysosome] => HOPS complex (PMID 28302910, 25498145)
- ATG5-12:ATG16L1 [cytosol] activates ATG12-ATG5-ATG16 complex (PMID 24396643)
- VAMP8:STX17:SNAP29:ATG14 [cytosol] activates STX17-SNAP29-VAMP8 complex (PMID 28933638, 28124989, 25686604)
- SQSTM1:NBR1 [cytosol] activates LC3 complex [autophagosome] (PMID 19502794)

Genes: MLST8, MTOR, ATG13, ATG101, RB1CC1, PRKAB1, PRKAG1, PRKAA1, AKT1S1, RPTOR, ULK1, PIK3C3, PIK3R4, ATG14, BECN1, ZFYVE1, WIPI2, MAP1LC3A, ATG3, ATG7, ATG16L1, ATG5, ATG12, ATG10, MAP1LC3B, VAMP8, PLEKHM1, RILP, RAB7A, VPS33A, VPS16, VPS11, VPS18, VPS39, VPS41, STX17, SNAP29, ATG4A, UBA1, EPG5

Small molecules and drugs: Rapamycin, phosphatidylinositol, PI3P, phosphatidylethanolamine

Outcomes and processes: response to amino acid starvation, cellular response to glucose starvation, positive regulation of cell growth, positive regulation of glycolytic process, negative regulation of autophagy, phagophore assembly site, phagophore, autophagosome assembly, autophagosome maturation, autophagosome-lysosome fusion, response to starvation